Pathway figure: IR-induced modulation of miRNAs initials carcinogenesis
Paper: MicroRNA: a novel implication for damage and protection against ionizing radiation. Yonglin Chen, et al. Environ Sci Pollut Res Int. 2021 Feb 3 :1-13. PMC7854028, Fig. 3
Text mining of the figure suggests these Homo sapiens genes: PTEN, BAX, ABL1, BCR

Caption: IR-induced modulation of miRNAs initials carcinogenesis. a IR destroys structure of chromosome 12 and causes silence of miR-203 to facilitate carcinogenesis with enhancing expression of oncogene ABL1 and ABL1-BCR. b IR increases expression of miR-467 and suppresses expression of miR-143. miR-467 targets pro-apoptotic gene FAX and BAX that inhibit thymic lymphoma, while target gene of miR-143, B7H1, promotes this disease. c IR-induced miR-21 activates PI3K/AKT pathway by targeting PTEN, then increases VEGF and HIF-1α level to promote angiogenesis
